Relations of Homo sapiens HTRA3 in Comparative Toxicogenomics Database, through Pathway Commons
Pathway Commons computed the links between genes from records about chemicals. Many just mean that two genes share a chemical or a treatment in the cited papers.

HTRA3 has its expression controlled by NOG [PMID 27188386]; TGFB1 [PMID 30165855].
HTRA3 is affected by 17beta-estradiol [PMID 30165855]; 2,3,7,8-tetrachlorodibenzodioxine [PMID 21998131]; Aflatoxin B2 alpha [PMID 30157460]; Arsenic Trioxide [PMID 19128835]; CGP 52608 [PMID 28238834]; N,N-diethyl-m-toluamide [PMID 27091632]; S-(1,2-dichlorovinyl)-L-cysteine [PMID 35811015]; Silver [PMID 26014281]; Tungsten carbide [PMID 23052192]; aristolochic acid A [PMID 33212167]; benzo[a]pyrene [PMID 21714911, 22316170, 27901495]; benzo[e]pyrene [PMID 30157460]; bis(2-ethylhexyl) phthalate [PMID 31163220]; bisphenol A [PMID 27685785, 30816183, 32528016]; cobalt atom [PMID 23052192]; copper(II) oxide [PMID 22077320]; copper(II) sulfate [PMID 19549813]; crotonaldehyde [PMID 20471460]; dorsomorphin [PMID 27188386]; doxorubicin [PMID 29803840]; fipronil [PMID 27091632]; methapyrilene [PMID 30157460]; methylmercury compound [PMID 22129749]; nickel atom [PMID 24768652, 25583101]; perfluorohexanesulfonic acid [PMID 25812627, 37995155].
HTRA3 is affected by perfluorooctane-1-sulfonic acid [PMID 25812627, 33138996]; polychlorobiphenyl [PMID 21334430]; silicon dioxide [PMID 25895662]; sodium arsenite [PMID 20371982, 25493608]; sunitinib [PMID 31533062]; valproic acid [PMID 23179753, 26272509, 27188386, 29154799].
HTRA3 is in a complex with RORA.